EC 2.1.1.6: catechol O-methyltransferase (BRENDA) (part 3 of 9)
Reaction: S-adenosyl-L-methionine + a catechol = S-adenosyl-L-homocysteine + a guaiacol

Substrates and products (continued):
- procyanidin dimer B3 + S-adenosyl-L-methionine -> S-adenosyl-L-homocysteine + ? (product: flavanyl units of procyanidins are methylated consecutively, leading to monomethylated and dimethylated dimeric metabolites); Homo sapiens, Rattus norvegicus [Weinert 2012]
- procyanidin dimer B4 + S-adenosyl-L-methionine -> S-adenosyl-L-homocysteine + ? (product: flavanyl units of procyanidins are methylated consecutively, leading to monomethylated and dimethylated dimeric metabolites); Homo sapiens, Rattus norvegicus [Weinert 2012]
- procyanidin dimer B5 + S-adenosyl-L-methionine -> S-adenosyl-L-homocysteine + ? (product: flavanyl units of procyanidins are methylated consecutively, leading to monomethylated and dimethylated dimeric metabolites); Homo sapiens, Rattus norvegicus [Weinert 2012]
- procyanidin dimer B7 + S-adenosyl-L-methionine -> S-adenosyl-L-homocysteine + ? (product: flavanyl units of procyanidins are methylated consecutively, leading to monomethylated and dimethylated dimeric metabolites); Homo sapiens, Rattus norvegicus [Weinert 2012]
- procyanidin trimer C1 + S-adenosyl-L-methionine -> S-adenosyl-L-homocysteine + ? (product: flavanyl units of procyanidins are methylated consecutively, leading to monomethylated, dimethylated, and trimethylated C1 metabolites); Homo sapiens, Rattus norvegicus [Weinert 2012]
- protocatechualdehyde + S-adenosyl-L-methionine -> S-adenosyl-L-homocysteine + ?; Candida tropicalis [Veser 1979]
- protocatechuic acid + S-adenosyl-L-methionine -> S-adenosyl-L-homocysteine + ?; Candida tropicalis [Veser 1979]
- protocatechuic aldehyde + S-adenosyl-L-methionine -> ? + S-adenosyl-L-homocysteine (17% of the activity with catechol); Solanum lycopersicum [Mageroy 2012]
- quercetin + S-adenosyl-L-methionine -> S-adenosyl-L-homocysteine + ?; Sus scrofa, Cricetinae [Zhu 1994]
- S-adenosyl-L-homocysteine + 4''-O-methyl epigallocatechin gallate -> S-adenosyl-L-homocysteine + 4',4''-di-O-methyl epigallocatechin gallate; Homo sapiens, Rattus norvegicus, Sus scrofa [Lu 2003]
- S-adenosyl-L-methionine + (3,4-dihydroxyphenyl)acetic acid -> S-adenosyl-L-homocysteine + (4-hydroxy-3-methoxyphenyl)acetic acid + (3-hydroxy-4-methoxyphenyl)acetic acid; Rattus norvegicus [Law 2016]
- S-adenosyl-L-methionine + 1,2-dihydroxyphenanthrene -> S-adenosyl-L-homocysteine + 1-methoxy-2-hydroxyphenanthrene + 1-methoxy-2-hydroxyphenanthrene; Mycolicibacterium vanbaalenii [Kim 2004]
- S-adenosyl-L-methionine + 1-hydroxyestradiol -> S-adenosyl-L-homocysteine + ?; Homo sapiens [Taskinen 2003]
- S-adenosyl-L-methionine + 1-hydroxypyrene -> S-adenosyl-L-homocysteine + ?; Mycolicibacterium vanbaalenii [Kim 2004]
- S-adenosyl-L-methionine + 2,3-dihydroxybenzaldehyde -> S-adenosyl-L-homocysteine + ?; Homo sapiens [Taskinen 2003]
- S-adenosyl-L-methionine + 2,3-dihydroxynaphthalene -> S-adenosyl-L-homocysteine + ?; Homo sapiens [Taskinen 2003]
- S-adenosyl-L-methionine + 2-(1-thienyl)ethyl-3,4-dihydroxybenzylcyano acetate -> S-adenosyl-L-homocysteine + ?; Homo sapiens [Taskinen 2003]
- S-adenosyl-L-methionine + 2-hydroxyestradiol -> S-adenosyl-L-homocysteine + ?; Homo sapiens, Rattus norvegicus, Oryctolagus cuniculus [Chen 2005, Lambert 2005, Nagai 2004, Zaccharia L.C.; Dubey 2003, van Duursen 2004, Bonifacio 2007]
- S-adenosyl-L-methionine + 3,4-dihydroxy-L-Phe -> S-adenosyl-L-homocysteine + ?; Homo sapiens, Rattus norvegicus, Sus scrofa [Lu 2003]
- S-adenosyl-L-methionine + 3,4-dihydroxyacetophenone -> S-adenosyl-L-homocysteine + ?; Homo sapiens [Taskinen 2003]
- S-adenosyl-L-methionine + 3,4-dihydroxybenzaldehyde -> S-adenosyl-L-homocysteine + 4-hydroxy-3-methoxybenzaldehyde + 3-hydroxy-4-methoxybenzaldehyde; Rattus norvegicus [Law 2016]
- S-adenosyl-L-methionine + 3,4-dihydroxybenzoic acid -> S-adenosyl-L-homocysteine + 4-hydroxy-3-methoxybenzoic acid + 3-hydroxy-4-methoxybenzoic acid; Rattus norvegicus [Law 2016]
- S-adenosyl-L-methionine + 3,4-dihydroxybenzoic acid -> S-adenosyl-L-homocysteine + ?; Rattus norvegicus [Masuda 2003]
- S-adenosyl-L-methionine + 3,4-dihydroxybenzoic acid ethyl ester -> S-adenosyl-L-homocysteine + ?; Homo sapiens [Taskinen 2003]
- S-adenosyl-L-methionine + 3,4-dihydroxymandelic acid -> S-adenosyl-L-homocysteine + ?; Homo sapiens [Taskinen 2003]
- S-adenosyl-L-methionine + 3,4-dihydroxyphenylacetic acid -> S-adenosyl-L-homocysteine + ?; Homo sapiens [Taskinen 2003]
- S-adenosyl-L-methionine + 3,4-dihydroxyphenylglycol -> S-adenosyl-L-homocysteine + ?; Homo sapiens [Taskinen 2003]
- S-adenosyl-L-methionine + 3-fluorocatechol -> S-adenosyl-L-homocysteine + ?; Homo sapiens [Taskinen 2003]
- S-adenosyl-L-methionine + 3-methoxy-5-bromocatechol -> S-adenosyl-L-homocysteine + ?; Homo sapiens [Taskinen 2003]
- S-adenosyl-L-methionine + 3-methoxycatechol -> S-adenosyl-L-homocysteine + ?; Homo sapiens [Taskinen 2003]
- S-adenosyl-L-methionine + 4-chlorocatechol -> S-adenosyl-L-homocysteine + ?; Homo sapiens [Taskinen 2003]
- S-adenosyl-L-methionine + 4-hydroxyequilenin -> S-adenosyl-L-homocysteine + ?; Homo sapiens [Yao 2003]
- S-adenosyl-L-methionine + 4-hydroxyestradiol -> S-adenosyl-L-homocysteine + ?; Homo sapiens [Chen 2005, Lambert 2005, Taskinen 2003, Nagai 2004, van Duursen 2004]
- S-adenosyl-L-methionine + 4-isopropylcatechol -> S-adenosyl-L-homocysteine + ?; Homo sapiens [Taskinen 2003]
- S-adenosyl-L-methionine + 4-methylcatechol -> S-adenosyl-L-homocysteine + ?; Homo sapiens [Taskinen 2003]
- S-adenosyl-L-methionine + 4-nitrobenzene-1,2-diol -> S-adenosyl-L-homocysteine + 2-methoxy-4-nitrophenol + 2-methoxy-5-nitrophenol; Rattus norvegicus [Law 2016]
- S-adenosyl-L-methionine + 4-nitrocatechol -> S-adenosyl-L-homocysteine + ?; Homo sapiens [Taskinen 2003]
- S-adenosyl-L-methionine + 4-tert-butyl-5-methoxycatechol -> S-adenosyl-L-homocysteine + ?; Homo sapiens [Taskinen 2003]
- S-adenosyl-L-methionine + 4-tert-butylcatechol -> S-adenosyl-L-homocysteine + ?; Homo sapiens [Taskinen 2003]
- S-adenosyl-L-methionine + 5-hydroxydopamine -> S-adenosyl-L-homocysteine + ?; Homo sapiens [Taskinen 2003]
- S-adenosyl-L-methionine + 6-hydroxydopa -> S-adenosyl-L-homocysteine + ?; Homo sapiens [Taskinen 2003]
- S-adenosyl-L-methionine + 6-hydroxydopamine -> S-adenosyl-L-homocysteine + ?; Homo sapiens [Taskinen 2003]
- S-adenosyl-L-methionine + a catechol -> S-adenosyl-L-homocysteine + a guaiacol; Rattus norvegicus [Law 2016]
- S-adenosyl-L-methionine + adrenaline -> S-adenosyl-L-homocysteine + ?; Homo sapiens [Taskinen 2003]
- S-adenosyl-L-methionine + anthrarobin -> S-adenosyl-L-homocysteine + ?; Mycolicibacterium vanbaalenii [Kim 2004]
- S-adenosyl-L-methionine + carbidopa -> S-adenosyl-L-homocysteine + ?; Homo sapiens [Taskinen 2003]
- S-adenosyl-L-methionine + catechin -> S-adenosyl-L-homocysteine + ?; Homo sapiens [Taskinen 2003]
- S-adenosyl-L-methionine + catechin -> S-adenosyl-L-homocysteine + ? (membrane-bound enzyme form MB-COMT); Homo sapiens [Bai 2007]
- S-adenosyl-L-methionine + catechin -> S-adenosyl-L-homocysteine + ? (soluble enzyme form S-COMT); Homo sapiens [Bai 2007]
- S-adenosyl-L-methionine + catechol -> S-adenosyl-L-homocysteine + ?; Homo sapiens [Taskinen 2003, Bonifacio 2007]
- S-adenosyl-L-methionine + catecholamine -> S-adenosyl-L-homocysteine + ?; Homo sapiens [Patra 2016]
- S-adenosyl-L-methionine + chlorogenic acid -> S-adenosyl-L-homocysteine + ?; Homo sapiens [Taskinen 2003]
- S-adenosyl-L-methionine + dihydrexidine -> S-adenosyl-L-homocysteine + ?; Homo sapiens [Taskinen 2003]
- S-adenosyl-L-methionine + dobutamine -> S-adenosyl-L-homocysteine + ?; Homo sapiens [Taskinen 2003]
- S-adenosyl-L-methionine + dopamine -> S-adenosyl-L-homocysteine + 3-O-methyldopamine; Homo sapiens [Liang 2017]
- S-adenosyl-L-methionine + dopamine -> S-adenosyl-L-homocysteine + ?; Homo sapiens [Taskinen 2003, Bonifacio 2007]
- S-adenosyl-L-methionine + dopamine <=> S-adenosyl-L-homocysteine + 3-methoxytyramine; Clarias gariepinus [Timmers 1988]
- S-adenosyl-L-methionine + epicatechin -> S-adenosyl-L-homocysteine + ?; Homo sapiens [Taskinen 2003]
- S-adenosyl-L-methionine + epicatechin -> S-adenosyl-L-homocysteine + ? (membrane-bound enzyme form MB-COMT); Homo sapiens [Bai 2007]
- S-adenosyl-L-methionine + epicatechin -> S-adenosyl-L-homocysteine + ? (soluble enzyme form S-COMT); Homo sapiens [Bai 2007]
- S-adenosyl-L-methionine + epicatechin gallate -> S-adenosyl-L-homocysteine + ?; Homo sapiens [Taskinen 2003]
- S-adenosyl-L-methionine + epigallocatechin -> S-adenosyl-L-homocysteine + ?; Homo sapiens, Rattus norvegicus, Sus scrofa [Taskinen 2003, Lu 2003]
- S-adenosyl-L-methionine + epigallocatechin gallate -> S-adenosyl-L-homocysteine + 4''-O-methyl epigallocatechin gallate; Homo sapiens, Rattus norvegicus, Sus scrofa [Lu 2003]
- S-adenosyl-L-methionine + epigallocatechin gallate -> S-adenosyl-L-homocysteine + ?; Homo sapiens [Taskinen 2003]
- S-adenosyl-L-methionine + epigallocatechin-3-gallate -> S-adenosyl-L-homocysteine + ?; Homo sapiens [Chen 2005]
- S-adenosyl-L-methionine + epinephrine -> S-adenosyl-L-homocysteine + ?; Mus musculus, Rattus norvegicus [Bonifacio 2007]
- S-adenosyl-L-methionine + epinephrine -> S-adenosyl-L-homocysteine + metanephrine; Rattus norvegicus [Tsunoda 2004]
- S-adenosyl-L-methionine + esculetin -> S-adenosyl-L-homocysteine + ?; Homo sapiens [Wang 2003]
- S-adenosyl-L-methionine + esculetin -> S-adenosyl-L-homocysteine + scopoletin; Schizosaccharomyces pombe, Schizosaccharomyces pombe ATCC 24843 [Wang 2019]
- S-adenosyl-L-methionine + ethyl-3,4-dihydroxybenzylcyanoacetate -> S-adenosyl-L-homocysteine + ?; Homo sapiens [Taskinen 2003]
- S-adenosyl-L-methionine + fisetin -> S-adenosyl-L-homocysteine + ? (membrane-bound enzyme form MB-COMT); Homo sapiens [Bai 2007]
- S-adenosyl-L-methionine + fisetin -> S-adenosyl-L-homocysteine + ? (soluble enzyme form S-COMT); Homo sapiens [Bai 2007]
- S-adenosyl-L-methionine + gallic acid -> S-adenosyl-L-homocysteine + ?; Homo sapiens [Taskinen 2003]
- S-adenosyl-L-methionine + isoproterenol -> S-adenosyl-L-homocysteine + ?; Oryctolagus cuniculus [Bonifacio 2007]
- S-adenosyl-L-methionine + L-Dopa -> S-adenosyl-L-homocysteine + ?; Homo sapiens, Rattus norvegicus, Sus scrofa [Taskinen 2003, Lu 2003]
- S-adenosyl-L-methionine + levodopa -> S-adenosyl-L-homocysteine + ?; Homo sapiens [Bonifacio 2007]
- S-adenosyl-L-methionine + methyl gallate -> S-adenosyl-L-homocysteine + ?; Homo sapiens [Taskinen 2003]
- S-adenosyl-L-methionine + noradrenaline -> S-adenosyl-L-homocysteine + ?; Homo sapiens [Taskinen 2003]
- S-adenosyl-L-methionine + norepinephrine -> S-adenosyl-L-homocysteine + ?; Rattus norvegicus, Homo sapiens [Masuda 2003, Bonifacio 2007]
- S-adenosyl-L-methionine + norepinephrine -> S-adenosyl-L-homocysteine + ? (membrane-bound enzyme form MB-COMT); Homo sapiens [Bai 2007]
- S-adenosyl-L-methionine + norepinephrine -> S-adenosyl-L-homocysteine + ? (soluble enzyme form S-COMT); Homo sapiens [Bai 2007]
- S-adenosyl-L-methionine + norepinephrine -> S-adenosyl-L-homocysteine + normetanephrine; Rattus norvegicus [Hirano 2007a]
- S-adenosyl-L-methionine + pyrene -> S-adenosyl-L-homocysteine + ?; Mycolicibacterium vanbaalenii [Kim 2004]
- S-adenosyl-L-methionine + pyrogallol -> S-adenosyl-L-homocysteine + ?; Homo sapiens [Taskinen 2003]
- S-adenosyl-L-methionine + quercetin -> S-adenosyl-L-homocysteine + ? (membrane-bound enzyme form MB-COMT); Homo sapiens [Bai 2007]
- S-adenosyl-L-methionine + quercetin -> S-adenosyl-L-homocysteine + ? (soluble enzyme form S-COMT); Homo sapiens [Bai 2007]
- S-adenosyl-L-methionine + R-salsolinol -> S-adenosyl-L-homocysteine + ?; Sus scrofa [Bonifacio 2007]
- S-adenosyl-L-methionine + rosmarinic acid -> S-adenosyl-L-homocysteine + ?; Homo sapiens [Taskinen 2003]
- S-adenosyl-L-methionine + salsoline -> S-adenosyl-L-homocysteine + ?; Homo sapiens [Taskinen 2003]
- S-adenosyl-L-methionine + salsoline-1-carboxylic acid -> S-adenosyl-L-homocysteine + ?; Homo sapiens [Taskinen 2003]
- S-adenosyl-L-methionine + scopoletin -> S-adenosyl-L-homocysteine + ?; Homo sapiens [Wang 2003]
- S-adenosyl-L-methionine + SKF38393 -> S-adenosyl-L-homocysteine + ?; Homo sapiens [Taskinen 2003]
- S-adenosyl-L-methionine + tetrachlorocatechol -> S-adenosyl-L-homocysteine + ?; Homo sapiens [Taskinen 2003]
- salvianolic acid B + S-adenosyl-L-methionine -> S-adenosyl-L-homocysteine + ?; Rattus norvegicus [Qi 2015]
- tolcapone + S-adenosyl-L-methionine -> S-adenosyl-L-homocysteine + ? (inhibitor of isoform MB-COMT, substrate of isoform S-COMT); Homo sapiens [Robinson 2012]
- tolcapone + S-adenosyl-L-methionine -> S-adenosyl-L-homocysteine + ? (substrate of both isoform S-COMT and isoform MB-COMT); Rattus norvegicus [Robinson 2012]

Metals and ions:
- activity of the enzyme is strongly influenced by the nature of the buffer; Homo sapiens [Nic A'Bhaird 1990]
- Cd2+ (can substitute for Mg2+); Rattus norvegicus [Axelrod 1958]
- Co2+ (Co2+ and Mn2+ most effective in activation); Rattus norvegicus [Axelrod 1958]
- Fe2+ (can substitute for Mg2+); Rattus norvegicus [Axelrod 1958]
- Fe2+ may partly substitute for Mg2+; Homo sapiens [Sparta 2012]
- Mg2+; Homo sapiens, Rattus norvegicus [Axelrod 1958, Ellermann 2012]
- Mg2+ (Km: 0.21 mM for soluble activity, Km: 0.15 mM for membrane-bound activity); Rattus norvegicus [Tsunoda 2004]
- Mg2+ (Km: 0.22 mM for soluble enzyme, 0.17 mM for membrane-bound enzyme); Rattus norvegicus [Masuda 2003]
- Mg2+ (Mg2+ is a necessary cofactor for the methylation reaction, it is octahedrally coordinated in the active site by the side chains of D141, D169, N170, the two-hydroxyl groups of the catechol substrate, and a water molecule trans to N170); Rattus norvegicus [Tsuji 2009a]
- Mg2+ (absolutely required); Schizosaccharomyces pombe [Wang 2019]
- Mg2+ (below 2 mM); Rattus norvegicus [Borchardt 1981]
- Mg2+ (inhibition above 2 mM); Rattus norvegicus [Borchardt 1981]
- Mg2+ (optimum 10 mM); Clarias gariepinus [Timmers 1988]
- Mg2+ (optimum range: 2-5 mM); Rattus norvegicus [Tong 1977]
- Mg2+ (required); Rattus norvegicus, Homo sapiens, Candida tropicalis, Clarias gariepinus, Streptomyces griseus [Borchardt 1981, Tong 1977, Ball 1972, Veser 1987, Timmers 1988, Rhee 1988, Jeffrey 1984, Dhar 2000, Bai 2007]
- Mg2+ Mg(II) bound to COMT is the most potent of the studied cations; Homo sapiens [Sparta 2012]
- Mn2+; Homo sapiens, Candida tropicalis [Axelrod 1958, Ball 1972, Veser 1987]
- Mn2+ (Co2+ and Mn2+ most effective in activation); Rattus norvegicus [Axelrod 1958]
- Ni2+ (can substitute for Mg2+); Rattus norvegicus [Axelrod 1958]
- Zn2+ (can substitute for Mg2+); Rattus norvegicus, Candida tropicalis [Axelrod 1958, Veser 1987]

Activators (+):
- activity of the enzyme is strongly influenced by the nature of the buffer; Homo sapiens [Nic A'Bhaird 1990]
- cysteine (20 mM, activates); Homo sapiens [Tilgmann 1991]
- cysteine (required); Homo sapiens [Ball 1972]
- L-dopa induces expression and activity of enzyme; Homo sapiens [Zhao 2001]

Inhibitors (-):
- (-)-epigallocatechin is not active even at a concentration of 0.05 mM; Homo sapiens [Huo 2010]
- COMT activity appears unaffected by loss of the dopaminergic nigrostriatal pathway and levodopa treatment; Callithrix jacchus [Zeng 2010]
- COMT is a target for inhibitor development aiming at Parkinsons disease treatment and is submitted to extensive structure-based drug design; Rattus norvegicus [Tsuji 2009a]
- activity of the enzyme is strongly influenced by the nature of the buffer; Homo sapiens [Nic A'Bhaird 1990]
- inhibition by analogs of S-adenosyl-homcysteine; Rattus norvegicus [Borchardt 1978]
- no inhibition by genistein, daidzein and biochanin A; Homo sapiens [Chen 2005]
- relationship between the structure of flavonoids and their inhibitory activity; Rattus norvegicus [Schwabe 1972]
- role of COMT inhibitors in Parkinsons disease as a new therapeutic approach to Parkinsons disease involving conversion of levodopa to dopamine at the target region in the brain and facilitation of the continuous action of this amine at the receptor sites. A historical overview of the discovery and development of COMT inhibitors is presented with a special emphasis on nebicapone, presently under clinical development, as well as entacapone and tolcapone, which are already approved as adjuncts in the therapy of Parkinsons disease. This article reviews human pharmacokinetic and pharmacodynamic properties of these drugs as well as their clinical efficacy and safety; Homo sapiens [Bonifacio 2007]
- substrate inhibition is dependent on the concentration of S-adenosylmethionine and MgCl2; Homo sapiens [Ball 1972]
- (-)-epicatechin-3-gallate (IC50: 0.0002 mM with 2-hydroxyestradiol as substrate, IC50: 0.0003 mM with 4-hydroxyestradiol as substrate); Homo sapiens [Chen 2005]
- (-)-epigallocatechin (IC50: 0.044 mM with 2-hydroxyestradiol as substrate, IC50: 0.05 nM with 4-hydroxyestradiol as substrate); Homo sapiens [Chen 2005]
- (-)-epigallocatechin gallate (potent inhibitor with epigallocatechin or 3,4-dihydroxy-L-Phe as substrates); Sus scrofa [Lu 2003]
- (-)-epigallocatechin gallate-4''-O-glucuronide (with epigallocatechin or 3,4-dihydroxy-L-Phe as substrates); Sus scrofa [Lu 2003]
- (-)-epigallocatechin gallate-7-O-glucuronide (with epigallocatechin or 3,4-dihydroxy-L-Phe as substrates); Sus scrofa [Lu 2003]
- (-)-epigallocatechin-3-gallate; Homo sapiens [Zhu 2010]
- (-)-epigallocatechin-3-gallate (IC50: 70 nM with 2-hydroxyestradiol as substrate, IC50: 80 nM with 4-hydroxyestradiol as substrate, mixed inhibitor); Homo sapiens [Chen 2005]
- (-)-epigallocatechin-3-gallate-3''-O-glucuronide (IC50: 0.002 mM with 2-hydroxyestradiol as substrate, IC50: 0.0025 mM with 4-hydroxyestradiol as substrate); Homo sapiens [Chen 2005]
- (-)-epigallocatechin-3-gallate-3'-O-glucuronide (IC50: 0.0018 mM with 2-hydroxyestradiol as substrate, IC50: 0.0023 mM with 4-hydroxyestradiol as substrate); Homo sapiens [Chen 2005]
- (-)-epigallocatechin-3-gallate-4''-O-glucuronide (IC50: 0.0025 mM with 2-hydroxyestradiol as substrate, IC50: 0.004 mM with 4-hydroxyestradiol as substrate); Homo sapiens [Chen 2005]
- (-)-epigallocatechin-3-gallate-7-O-glucuronide (IC50: 600 nM with 2-hydroxyestradiol as substrate, IC50: 800 nM with 4-hydroxyestradiol as substrate); Homo sapiens [Chen 2005]
- (-)-epigallocatechin-3-O-gallate; Homo sapiens [Huo 2010]
- (-)-epigallocatechin-3-O-gallate (IC50: 0.05-0.07 nM for the O-methylation of 2-hydroxyestradiol, IC50: 200-500 nM for O-methylation of 4-hydroxyestradiol); Homo sapiens [Nagai 2004]
- (-)-epigallocatechin-3-O-gallate (potent non-competitive inhibitor); Homo sapiens, Rattus norvegicus, Sus scrofa [Rutherford 2008a]
- (-)epicatechin (IC50: 0.06 mM with 2-hydroxyestradiol as substrate, IC50: 0.08 mM with 4-hydroxyestradiol as substrate); Homo sapiens [Chen 2005]
- (-)epicatechin gallate3,5-dinitrocatechol (with epigallocatechin or 3,4-dihydroxy-L-Phe as substrates); Sus scrofa [Lu 2003]
- (2-amino-3-methylbutanoyloxy)methyl-3-chloro-5,6-dihydroxy-7-nitrobenzo[b]thiophene-2-carboxylate; Homo sapiens [Rautio 2010]
- (2E)-4,7-anhydro-1,2,3-trideoxy-1-(2,3-dihydroxy-5-nitrobenzamido)-L-ribo-hept-2-enitol; Rattus norvegicus [Ellermann 2011]
- (2R,3R)-5,7-bis(acetyloxy)-2-[3,4,5-tris(acetyloxy)phenyl]-3,4-dihydro-2H-chromen-3-yl 3,4-bis(acetyloxy)-5-(2-oxopropyl)benzoate; Homo sapiens [Huo 2010]
- (2R,3S)-1,2,3,4-tetrahydronaphthalene-2,3-diyl bis(3,4,5-trihydroxybenzoate); Homo sapiens [Huo 2010]
- (2R,3S)-1,2,3,4-tetrahydronaphthalene-2,3-diyl bis(3,5-dihydroxybenzoate); Homo sapiens [Huo 2010]
- (2R,3S)-1,2,3,4-tetrahydronaphthalene-2,3-diyl bis[3,4,5-tris(acetyloxy)benzoate]; Homo sapiens [Huo 2010]
- (2R,3S)-1,2,3,4-tetrahydronaphthalene-2,3-diyl bis[3,5-bis(acetyloxy)benzoate]; Homo sapiens [Huo 2010]
- (5-methyl-2-oxo-1,3-dioxol-4-yl)methyl-3-chloro-5,6-dihydroxy-7-nitrobenzo[b]thiophene-2-carboxylate; Homo sapiens [Rautio 2010]
- 1,2-dihydroxy-4-[2-(methylamino)butyl]benzene (uncompetitive inhibitor of the sCOMT isoform); Homo sapiens [Meyer 2009]
- 1-(4-butylphenyl)-5-hydroxy-2-(hydroxymethyl)pyridin-4(1H)-one; Homo sapiens [Harrison 2015]
- 1-([1,1'-biphenyl]-3-yl)-3-hydroxypyridin-4(1H)-one; Homo sapiens [Harrison 2015]
- 1-([1,1'-biphenyl]-3-yl)-5-hydroxy-2-(1-hydroxy-2-methylpropyl)pyridin-4(1H)-one; Homo sapiens [Harrison 2015]
- 1-([1,1'-biphenyl]-3-yl)-5-hydroxy-2-(1-hydroxybutyl)pyridin-4(1H)-one; Homo sapiens [Harrison 2015]
- 1-([1,1'-biphenyl]-3-yl)-5-hydroxy-2-(1-hydroxyethyl)pyridin-4(1H)-one; Homo sapiens [Harrison 2015]
- 1-([1,1'-biphenyl]-3-yl)-5-hydroxy-2-(hydroxymethyl)pyridin-4(1H)-one; Homo sapiens [Harrison 2015]
- 1-([1,1'-biphenyl]-3-yl)-5-hydroxy-2-[hydroxy(phenyl)methyl]pyridin-4(1H)-one; Homo sapiens [Harrison 2015]
- 1-([1,1'-biphenyl]-3-yl)-5-hydroxy-2-methylpyridin-4(1H)-one; Homo sapiens [Harrison 2015]
- 1-([1,1'-biphenyl]-3-yl)-5-hydroxy-2-phenylpyridin-4(1H)-one; Homo sapiens [Harrison 2015]
- 1-([1,1'-biphenyl]-4-yl)-5-hydroxy-2-(hydroxymethyl)pyridin-4(1H)-one; Homo sapiens [Harrison 2015]
- 1-(butyryloxy)ethyl-3-chloro-5,6-dihydroxy-7-nitrobenzo[b]thiophene-2-carboxylate; Homo sapiens [Rautio 2010]
- 1-(isobutyryloxy)ethyl-3-chloro-5,6-dihydroxy-7-nitrobenzo[b]thiophene-2-carboxylate; Homo sapiens [Rautio 2010]
- 1-[(5E)-5,6,7-trideoxy-7-(2,3-dihydroxy-5-nitrobenzamido)-beta-D-ribo-hept-5-enofuranosyl]-4-(trifluoromethyl)-1H-imidazole; Rattus norvegicus [Ellermann 2011]
- 1-[(5E)-5,6,7-trideoxy-7-(2,3-dihydroxy-5-nitrobenzamido)-beta-D-ribo-hept-5-enofuranosyl]benzo[d]imidazole; Rattus norvegicus [Ellermann 2011]
- 1-[(5E)-5,6,7-trideoxy-7-(2,3-dihydroxy-5-nitrobenzamido)-beta-D-ribo-hept-5-enofuranosyl]pyridin-4(1H)-one; Rattus norvegicus [Ellermann 2011]
- 1-[1-(2-chlorobenzyl)-1H-benzimidazol-4-yl]-3-hydroxypyridin-4(1H)-one; Homo sapiens, Rattus norvegicus [Robinson 2012]
- 1-[3,4-dihydroxy-5-nitrophenyl]-2-phenyl-ethanone; Rattus norvegicus [Bonifacio 2003]
- 1-[3-(5-chloro-1H-pyrrolo[2,3-b]pyridin-4-yl)phenyl]-5-hydroxy-2-(1-hydroxyethyl)pyridin-4(1H)-one; Homo sapiens, Rattus norvegicus [Robinson 2012]
- 1-Carboxysalsoline (i.e. 1-carboxy-1-methyl-6,7-dimethoxy-1,2,3,4-tetrahydroisoquinoline, competitive inhibition of 3,4-dihydroxybenzoic acid methylation); Rattus norvegicus [Sanft 1989]
- 13-hydroxy-36-(trifluoromethyl)-14H-[11,22:24,32-terpyridin]-14-one; Homo sapiens [Zhao 2016]
- 2-Hydroxyestradiol-17beta 3-methyl ether (product inhibition); Homo sapiens [Ball 1972]
- 2-hydroxyoestrogen; Homo sapiens [Bonifacio 2007]
- 2-Iodosobenzoic acid; Candida tropicalis [Veser 1987]
- 2-methoxyestradiol-17beta (product inhibition); Homo sapiens [Ball 1972]
- 3,4,5-trihydroxypyrogallol (liver homogenate, 0.03 mM inhibitor: 0.8% metanephrine formed relative to the control in absence of inhibitor (5 min reaction time), pH 7.8, 37°C); Rattus norvegicus [Kiss 2010]
- 3,4-dihydroxymethamphetamine (uncompetitive inhibitor of the sCOMT isoform); Homo sapiens [Meyer 2009]
- 3,5-dinitrocatechol (liver S-COMT, 50% inhibition at 74 nM); Rattus norvegicus [Bonifacio 2001]
- 3,5-dinitrocatechol (uncompetitive inhibitor); Sus scrofa domesticus [Yalcin 2010]
- 3-Carboxysalsolinol; Rattus norvegicus [Tunnicliff 1983]
- 3-chloro-5,6-dihydroxy-7-nitro-1-benzothiophene-2-carboxylic acid; Homo sapiens [Rautio 2010]
- 3-fluoro-4-[1-[4-(trifluoromethyl)phenyl]-1H-pyrazol-5-yl]benzene-1,2-diol (liver homogenate, 0.03 mM inhibitor: 32.3% metanephrine formed relative to the control in absence of inhibitor (5 min reaction time), pH 7.8, 37°C); Rattus norvegicus [Kiss 2010]
- 3-hydroxy-4'-phenyl-4H-[1,2'-bipyridin]-4-one (potent inhibitor with sufficient in vivo exposure to significantly affect the dopamine metabolites homovanillic acid and dihydroxyphenylacetic acid); Homo sapiens [Zhao 2016]
- 3-nitro-5-(1-p-tolyl-1H-pyrazol-5-yl)benzene-1,2-diol (liver homogenate, 0.003 mM inhibitor: 0% metanephrine formed relative to the control in absence of inhibitor (5 min reaction time), pH 7.8, 37°C); Rattus norvegicus [Kiss 2010]
- 3-nitro-5-(1-phenyl-1H-pyrazol-5-yl)benzene-1,2-diol (liver homogenate, 0.003 mM inhibitor: 0% metanephrine formed relative to the control in absence of inhibitor (5 min reaction time), pH 7.8, 37°C); Rattus norvegicus [Kiss 2010]
- 3-nitro-5-(1H-pyrazol-5-yl)benzene-1,2-diol (liver homogenate, 0.003 mM inhibitor: 0% metanephrine formed relative to the control in absence of inhibitor (5 min reaction time), pH 7.8, 37°C); Rattus norvegicus [Kiss 2010]
- 4''-O-methyl epigallocatechin gallate (potent inhibitor with epigallocatechin or 3,4-dihydroxy-L-Phe as substrates); Sus scrofa [Lu 2003]

References:
[Axelrod 1958] Axelrod, J.; Tomchick, R. Enzymatic O-methylation of epinephrine and other catechols (1958), J. Biol. Chem., 233, 702-705.
[Borchardt 1981] Borchardt, R.T. Catechol O-methyltransferase (1981), Methods Enzymol., 77, 267-272.
[Borchardt 1978] Borchardt, R.T.; Cheng, C.F. Purification and characterization of rat heart and brain catechol methyltransferase (1978), Biochim. Biophys. Acta, 522, 49-62.
[Tong 1977] Tong, J.H.; D'Iorio, A. Solubilization and partial purification of particulate catechol-O-methyltransferase from rat liver (1977), Can. J. Biochem., 55, 1108-1113.
[Tilgmann 1991] Tilgmann, C.; Kalkkinen, N. Purification and partial sequence analysis of the soluble catechol-O-methyltransferase from human placenta: comparison to the rat liver enzyme (1991), Biochem. Biophys. Res. Commun., 174, 995-1002.
[Sanft 1989] Sanft, K.; Thomas, H. Competitive inhibition of catechol-O-methyltransferase by tetrahydro-isochinoline alkaloids salsolidin and 1-carboxysalsolin (1989), Z. Naturforsch. C, 44, 173-176.
[Schwabe 1972] Schwabe, K.P.; Flohe, L. Catechol-O-methyltransferase, 3. Relationship between the structure of flavonoids and their ability to inhibit catechol-O-methyltransferase (1972), Hoppe-Seyler's Z. Physiol. Chem., 353, 476-482.
[Ball 1972] Ball, P.; Knuppen, R.; Haupt, M.; Breuer, H. Kinetic properties of a soluble catechol O-methyltransferase of human liver (1972), Eur. J. Biochem., 26, 560-569.
[Veser 1987] Veser, J. Kinetics and inhibition studies of catechol O-methyltransferase from the yeast Candida tropicalis (1987), J. Bacteriol., 169, 3696-3700.
[Veser 1979] Veser, J.; Geywitz, P.; Thomas, H. Purification and properties of a catechol methyltransferase of the yeast Candida tropicalis (1979), Z. Naturforsch. C, 34, 709-714.
[Nic A'Bhaird 1990] Nic A'Bhaird, N.; Tipton, K.F. Behavior and properties of catechol-O-methyltransferase from human placenta (1990), J. Neural Transm., 32, 359-368.
[Timmers 1988] Timmers, R.J.M.; Lambert, J.G.D. Kinetic studies of catechol-O-methyltransferase from the brain of the African catfish, Clarias gariepinus (1988), Comp. Biochem. Physiol. C Comp. Pharmacol. Toxicol., 91, 399-402.
[Rhee 1988] Rhee, J.; Myung Un, C. Rat liver catechol-O-methyltransferase: Purification and general properties (1988), Hanguk Saenghwahakhoe Chi, 21, 60-67.
[Jeffrey 1984] Jeffrey, D.R.; Roth, J.A. Characterization of membrane-bound and soluble catechol-O-methyltransferase from human frontal cortex (1984), J. Neurochem., 42, 826-832.
[Tunnicliff 1983] Tunnicliff, G.; Ngo, T.T. Kinetics of rat brain soluble catechol-O-methyltransferase and its inhibition by substrate analogues (1983), Int. J. Biochem., 15, 733-738.
[Bonifacio 2001] Bonifacio, M.J.; Vieira-Coelho, M.A.; Soares-da-Silva, P. Expression and characterization of rat soluble catechol-O-methyltransferase fusion protein (2001), Protein Expr. Purif., 23, 106-112.
[Dhar 2000] Dhar, K.; Rosazza, J.P.N. Purification and characterization of Streptomyces griseus catechol O-methyltransferase (2000), Appl. Environ. Microbiol., 66, 4877-4882.
[Zhao 2001] Zhao, W.Q.; Latinwo, L.; Liu, X.X.; Lee, E.S.; Lamango, N.; Charlton, C.G. L-Dopa upregulates the expression and activities of Methionine adenosyl transferase and catechol-O-methyltransferase (2001), Exp. Neurol., 171, 127-138.
[Zhu 1994] Zhu, B.T.; Ezell, E.L.; Liehr, J.G. Catechol-O-methyltransferase-catalyzed rapid O-methylation of mutagenic flavonoids (1994), J. Biol. Chem., 269, 292-299.
[Masuda 2003] Masuda, M.; Tsunoda, M.; Imai, K. High-performance liquid chromatography-fluorescent assay of catechol-O-methyltransferase activity in rat brain (2003), Anal. Bioanal. Chem., 376, 1069-1073.
[Tsunoda 2004] Tsunoda, M.; Imai, K. An assay for determination of rat adrenal catechol-O-methyltransferase activity: comparison of spontaneously hypertensive rats and Wistar-Kyoto rats (2004), Anal. Bioanal. Chem., 380, 887-890.
[Wang 2003] Wang, S.H.; Kuo, S.C.; Chen, S.C. High-performance liquid chromatography determination of methionine adenosyltransferase activity using catechol-O-methyltransferase-coupled fluorometric detection (2003), Anal. Biochem., 319, 13-20.
[Chen 2005] Chen, D.; Wang, C.Y.; Lambert, J.D.; Ai, N.; Welsh, W.J.; Yang, C.S. Inhibition of human liver catechol-O-methyltransferase by tea catechins and their metabolites: structure-activity relationship and molecular-modeling studies (2005), Biochem. Pharmacol., 69, 1523-1531.
[Lambert 2005] Lambert, J.D.; Chen, D.; Wang, C.Y.; Ai, N.; Sang, S.; Ho, C.T.; Welsh, W.J.; Yang, C.S. Benzotropolone inhibitors of estradiol methylation: kinetics and in silico modeling studies (2005), Bioorg. Med. Chem., 13, 2501-2507.
[Yao 2003] Yao, J.; Li, Y.; Chang, M.; Wu, H.; Yang, X.; Goodman, J.E.; Liu, X.; Liu, H.; Mesecar, A.D.; Van Breemen, R.B.; Yager, J.D.; Bolton, J.L. Catechol estrogen 4-hydroxyequilenin is a substrate and an inhibitor of catechol-O-methyltransferase (2003), Chem. Res. Toxicol., 16, 668-675.
[Taskinen 2003] Taskinen, J.; Ethell, B.T.; Pihlavisto, P.; Hood, A.M.; Burchell, B.; Coughtrie, M.W.H. Conjugation of catechols by recombinant human sulfotransferases, UDP-glucuronosyltransferases, and soluble catechol O-methyltransferase: structure-conjugation relationships and predictive models (2003), Drug Metab. Dispos., 31, 1187-1197.
[Lu 2003] Lu, H.; Meng, X.; Yang, C.S. Enzymology of methylation of tea catechins and inhibition of catechol-O-methyltransferase by (-)-epigallocatechin gallate (2003), Drug Metab. Dispos., 31, 572-579.
[Nagai 2004] Nagai, M.; Conney, A.H.; Zhu, B.T. Strong inhibitory effects of common tea catechins and bioflavonoids on the O-methylation of catechol estrogens catalyzed by human liver cytosolic catechol-O-methyltransferase (2004), Drug Metab. Dispos., 32, 497-504.
[Bonifacio 2003] Bonifacio, M.J.; Vieira-Coelho, M.A.; Soares-da-Silva, P. Kinetic inhibitory profile of BIA 3-202, a novel fast tight-binding, reversible and competitive catechol-O-methyltransferase inhibitor (2003), Eur. J. Pharmacol., 460, 163-170.
[Zaccharia L.C.; Dubey 2003] Zaccharia L.C.; Dubey, R.K.; Mi, Z.; Jackson, E.K. Methylation of 2-hydroxyestradiol in isolated organs (2003), Hypertension, 42, 82-87.
[Kim 2004] Kim, Y.H.; Moody, J.D.; Freeman, J.P.; Brezna, B.; Engesser, K.H.; Cerniglia, C.E. Evidence for the existence of PAH-quinone reductase and catechol-O-methyltransferase in Mycobacterium vanbaalenii PYR-1 (2004), J. Ind. Microbiol. Biotechnol., 31, 507-516.
[van Duursen 2004] van Duursen, M.B.; Sanderson, J.T.; de Jong, P.C.; Kraaij, M.; van den Berg, M. Phytochemicals inhibit catechol-O-methyltransferase activity in cytosolic fractions from healthy human mammary tissues: implications for catechol estrogen-induced DNA damage (2004), Toxicol. Sci., 81, 316-324.
[Hirano 2007a] Hirano, Y.; Tsunoda, M.; Shimosawa, T.; Fujita, T.; Funatsu, T. Measurement of catechol-O-methyltransferase activity in the brain of Dahl salt-sensitive rats (2007), Biol. Pharm. Bull., 30, 2178-2180.
[Bai 2007] Bai, H.W.; Shim, J.Y.; Yu, J.; Zhu, B.T. Biochemical and molecular modeling studies of the O-methylation of various endogenous and exogenous catechol substrates catalyzed by recombinant human soluble and membrane-bound catechol-O-methyltransferases (2007), Chem. Res. Toxicol., 20, 1409-1425.
[Bonifacio 2007] Bonifacio, M.J.; Palma, P.N.; Almeida, L.; Soares-da-Silva, P. Catechol-O-methyltransferase and its inhibitors in Parkinsons disease (2007), CNS Drug Rev., 13, 352-379.
[Rutherford 2008a] Rutherford, K.; Le Trong, I.; Stenkamp, R.E.; Parson, W.W. Crystal structures of human 108V and 108M catechol O-methyltransferase (2008), J. Mol. Biol., 380, 120-130.
[Tsuji 2009a] Tsuji, E.; Okazaki, K.; Takeda, K. Crystal structures of rat catechol-O-methyltransferase complexed with coumarine-based inhibitor (2009), Biochem. Biophys. Res. Commun., 378, 494-497.
[Huo 2010] Huo, C.; Yang, H.; Cui, Q.C.; Dou, Q.P.; Chan, T.H. Proteasome inhibition in human breast cancer cells with high catechol-O-methyltransferase activity by green tea polyphenol EGCG analogs (2010), Bioorg. Med. Chem., 18, 1252-1258.
[Meyer 2009] Meyer, M.R.; Maurer, H.H. Enantioselectivity in the methylation of the catecholic phase I metabolites of methylenedioxy designer drugs and their capability to inhibit catechol-O-methyltransferase-catalyzed dopamine 3-methylation (2009), Chem. Res. Toxicol., 22, 1205-1211.
[Zeng 2010] Zeng, B.Y.; Balfour, R.H.; Jackson, M.J.; Rose, S.; Jenner, P. Expression of catechol-O-methyltransferase in the brain and periphery of normal and MPTP-treated common marmosets (2010), J. Neural Transm., 117, 45-51.
[Ellermann 2012] Ellermann, M.; Lerner, C.; Burgy, G.; Ehler, A.; Bissantz, C.; Jakob-Roetne, R.; Paulini, R.; Allemann, O.; Tissot, H.; Gruenstein, D.; Stihle, M.; Diederich, F.; Rudolph, M.G. Catechol-O-methyltransferase in complex with substituted 3-deoxyribose bisubstrate inhibitors (2012), Acta Crystallogr. Sect. D, 68, 253-260.
[Rautio 2010] Rautio, J.; Leppaenen, J.; Lehtonen, M.; Laine, K.; Koskinen, M.; Pystynen, J.; Savolainen, J.; Sairanen, M. Design, synthesis and in vitro/in vivo evaluation of orally bioavailable prodrugs of a catechol-O-methyltransferase inhibitor (2010), Bioorg. Med. Chem. Lett., 20, 2614-2616.
[Ellermann 2011] Ellermann, M.; Paulini, R.; Jakob-Roetne, R.; Lerner, C.; Borroni, E.; Roth, D.; Ehler, A.; Schweizer, W.B.; Schlatter, D.; Rudolph, M.G.; Diederich, F. Molecular recognition at the active site of catechol-O-methyltransferase (COMT): adenine replacements in bisubstrate inhibitors (2011), Chemistry, 17, 6369-6381.
[Zhu 2010] Zhu, B.T.; Wu, K.Y.; Wang, P.; Cai, M.X.; Conney, A.H. O-methylation of catechol estrogens by human placental catechol-o-methyltransferase: interindividual differences in sensitivity to heat inactivation and to inhibition by dietary polyphenols (2010), Drug Metab. Dispos., 38, 1892-1899.
[Kiss 2010] Kiss, L.E.; Ferreira, H.S.; Torrao, L.; Bonifacio, M.J.; Palma, P.N.; Soares-da-Silva, P.; Learmonth, D.A. Discovery of a long-acting, peripherally selective inhibitor of catechol-O-methyltransferase (2010), J. Med. Chem., 53, 3396-3411.
[Yalcin 2010] Yalcin, D.; Bayraktar, O. Inhibition of catechol-O-methyltransferase (COMT) by some plant-derived alkaloids and phenolics (2010), J. Mol. Catal. B, 64, 162-166.
[Robinson 2012] Robinson, R.G.; Smith, S.M.; Wolkenberg, S.E.; Kandebo, M.; Yao, L.; Gibson, C.R.; Harrison, S.T.; Polsky-Fisher, S.; Barrow, J.C.; Manley, P.J.; Mulhearn, J.J.; Nanda, K.K.; Schubert, J.W.; Trotter, B.W.; Zhao, Z.; Sanders, J.M.; Smith, R.F.; McLoughlin, D.; Sharma, S.; Hall, D.L.; Walker, T.L.; Kershner, J.L.; , B. Characterization of non-nitrocatechol pan and isoform specific catechol-O-methyltransferase inhibitors and substrates (2012), ACS Chem. Neurosci., 3, 129-140.
[Weinert 2012] Weinert, C.; Wiese, S.; Rawel, H.; Esatbeyoglu, T.; Winterhalter, P.; Homann, T.; Kulling, S. Methylation of catechins and procyanidins by rat and human catechol-o-methyltransferase: Metabolite profiling and molecular modeling studies (2012), Drug Metab. Dispos., 40, 353-359.
[Mageroy 2012] Mageroy, M.; Tieman, D.; Floystad, A.; Taylor, M.; Klee, H. A Solanum lycopersicum catechol-O-methyltransferase involved in synthesis of the flavor molecule guaiacol (2012), Plant J., 69, 1043-1051.
[Sparta 2012] Sparta, M.; Alexandrova, A.N. How metal substitution affects the enzymatic activity of catechol-O-methyltransferase (2012), PLoS ONE, 7, e47172.
[Qi 2015] Qi, Q.; Cao, L.; Li, F.; Wang, H.; Liu, H.; Hao, H.; Hao, K. Salvianolic acid B as a substrate and weak catechol-O-methyltransferase inhibitor in rats (2015), Xenobiotica, 45, 820-827.
[Harrison 2015] Harrison, S.T.; Poslusney, M.S.; Mulhearn, J.J.; Zhao, Z.; Kett, N.R.; Schubert, J.W.; Melamed, J.Y.; Allison, T.J.; Patel, S.B.; Sanders, J.M.; Sharma, S.; Smith, R.F.; Hall, D.L.; Robinson, R.G.; Sachs, N.A.; Hutson, P.H.; Wolkenberg, S.E.; Barrow, J.C. Synthesis and evaluation of heterocyclic catechol mimics as inhibitors of catechol-O-methyltransferase (COMT) (2015), ACS Med. Chem. Lett., 6, 318-323 .
[Law 2016] Law, B.J.; Bennett, M.R.; Thompson, M.L.; Levy, C.; Shepherd, S.A.; Leys, D.; Micklefield, J. Effects of active-site modification and quaternary structure on the regioselectivity of catechol-O-methyltransferase (2016), Angew. Chem. Int. Ed. Engl., 55, 2683-2687 .
[Zhao 2016] Zhao, Z.; Harrison, S.T.; Schubert, J.W.; Sanders, J.M.; Polsky-Fisher, S.; Zhang, N.R.; McLoughlin, D.; Gibson, C.R.; Robinson, R.G.; Sachs, N.A.; Kandebo, M.; Yao, L.; Smith, S.M.; Hutson, P.H.; Wolkenberg, S.E.; Barrow, J.C. Synthesis and optimization of N-heterocyclic pyridinones as catechol-O-methyltransferase (COMT) inhibitors (2016), Bioorg. Med. Chem. Lett., 26, 2952-2956 .
[Wang 2019] Wang, Q.; Teng, M.; Li, X. Functional and structural characterization of a novel catechol-O-methyltransferase from Schizosaccharomyces pombe (2019), IUBMB Life, 71, 330-339 .
[Patra 2016] Patra, N.; Ioannidis, E.I.; Kulik, H.J. Computational investigation of the interplay of substrate positioning and reactivity in catechol O-methyltransferase (2016), PLoS ONE, 11, e0161868 .
[Liang 2017] Liang, S.C.; Ge, G.B.; Xia, Y.L.; Pei-Pei, D.; Ping, W.; Qi, X.Y.; Cai-Xia, T.; Ling, Y. Inhibition of human catechol-O-methyltransferase-mediated dopamine O-methylation by daphnetin and its Phase II metabolites (2017), Xenobiotica, 47, 498-504 .